Pathway figure: Folate metabolism and interaction with other nutrients such as vitamin B12 and choline
Paper: Folate supplementation for prevention of congenital heart defects and low birth weight: an update. Rima Obeid, et al. Cardiovasc Diagn Ther. 2019 Oct;9(Suppl 2):S424-S433. PMC6837928, F1
Automatic matches of the figure's words to Homo sapiens gene names (unchecked): DHFR, BHMT, HLA-DRB1, MTHFR

Caption: Folate metabolism and interaction with other nutrients such as vitamin B12 and choline. Folate and betaine are methyl donors. They provide the methyl group required for methylation of homocysteine to methionine and production of S-adenosylmethionine. Folate metabolism depends on the availability of vitamin B12 (the warning sign: a rate-limiting step in the re-methylation pathway) and is slowed in subjects with MTHFR polymorphisms/or riboflavin deficiency (the warning sign: a rate-limiting step in the folate cycle). DMG, dimethylglycine; DHFR, dihydrofolate reductase; MS, methionine synthase; MTHFR, methylenetetrahydrofolate reductase; 5MTHF, 5-methyltetrahydrofolate; SHMT, serine hydroxymethyltransferase; SAH, S-adenosylhomocysteine; SAM, S-adenosylmethionine; THF, 10fTHF, 5,10-CH=THF, and 5,10-Methylen-THF are derivatives of tetrahydrofolate.
